MNXR149312: arsenite methyltransferase

Reaction: arsenite(3-) + (S)-S-adenosyl-L-methionine + H(+) = S-adenosyl-L-homocysteine + methylarsonate
Mass and charge balanced.
EC numbers: 2.1.1.137 (arsenite methyltransferase)

The same reaction in each source database:
- SABIO-RK 5348: S-Adenosyl-L-methionine + Arsenite = S-Adenosyl-L-homocysteine + Methylarsonate
